Relations of Homo sapiens SNORD43 in Comparative Toxicogenomics Database, through Pathway Commons

SNORD43 is affected by (-)-epigallocatechin 3-gallate [PMID 22079256]; Arsenic [PMID 21291286]; DDT [PMID 25014179]; potassium chromate [PMID 22079256]; sodium fluoride [PMID 26339601]; temozolomide [PMID 31758290]; versicolorin A [PMID 32106047].